Interplay between autophagy and DDR
The Multifunctional Protein p62 and Its Mechanistic Roles in Cancers. Shunbin Ning, et al. Curr Cancer Drug Targets. ;19(6):468-478. PMC8052633, F2

ROS production is induced mainly by mitochondria in response to genotoxic stress, chronical viral infections, tumor hypoxia, or cancer chemotherapeutic drugs. ROS may cause different biological consequences: (1) ROS induce DNA double strand breaks (DSB) directly. DSBs activate DNA repair mechanisms and autophagy mediated by ATM, PARP1, and/or p53. Autophagy promotes DNA repair and alleviates oxidative stress, so as to favor cancer cell survival, by degrading p62 that inhibits DNA repair through interacting with RNF168 and promoting proteasome-mediated degradation of DNA repair proteins such as RAD51 and CHK1. (2) ROS promote p62 expression through the Keap1-NRF2 pathway, and consequently induction of p62-mediated autophagy. In turn, phosphorylated p62 (Ser349) by mTOR positively regulates NRF2 stability and activity through competing with Keap1 for NRF2 binding. (3) ROS produced in tumor hypoxia stabilize the transcription factor HIF1α, leading to the transcriptional activation of BNIP3, consequently promotes autophagy induction by repressing the Beclin1-Bcl2 interaction; (4) ROS can activate NFκB that inhibits BNIP3 transcription or induces production of pro-inflammatory cytokines.

Candidate Homo sapiens genes, from OCR of the figure and alias matching: ATM, PARP1, BNIP3, ULK1, BCL2, MTOR, RNF168, BRCA1, RAD51
